coenzyme A biosynthesis II (eukaryotic)

4 reactions in ModelSEED biochemistry, ordered through shared intermediates.

1. (R)-4'-Phosphopantothenate:L-cysteine ligase (rxn12512): ATP + L-Cysteine + 4-phosphopantothenate => PPi + AMP + H+ + (R)-4'-Phosphopantothenoyl-L-cysteine. EC 6.3.2.5, 6.3.2.51
2. N-[(R)-4'-Phosphopantothenoyl]-L-cysteine carboxy-lyase (rxn02341): H+ + (R)-4'-Phosphopantothenoyl-L-cysteine => CO2 + Phosphopantetheine. EC 4.1.1.36
3. ATP:pantetheine-4'-phosphate adenylyltransferase (rxn02175): ATP + H+ + Phosphopantetheine <=> PPi + Dephospho-CoA. EC 2.7.7.3
4. ATP:dephospho-CoA 3'-phosphotransferase (rxn00100): ATP + Dephospho-CoA <=> ADP + CoA + H+. EC 2.7.1.24; dG'0 -0.3 +/- 0.0 kcal/mol (openTECR)

Classes: Coenzyme A Biosynthesis; Cofactor, Prosthetic Group, Electron Carrier, and Vitamin Biosynthesis

Contained in: superpathway of coenzyme A biosynthesis III (mammals); superpathway of coenzyme A biosynthesis II (plants)